Organism: Saccharomyces cerevisiae S288C
Assembly: Heterodimer

Components:
PHO85 (Cyclin-dependent protein kinase PHO85, UniProt P17157), 1 copy
PHO80 (PHO85 cyclin PHO80, UniProt P20052), 1 copy

EC: 2.7.11.22
Rhea reactions: RHEA:17989, RHEA:46608
PDB structures: 2PK9, 2PMI
ChEMBL targets: CHEMBL2111410
Evidence: physical interaction evidence used in manual assertion (ECO:0000353); intact:EBI-2346404
References: PMID 18042456

Complex: PHO80-PHO85 kinase complex
Complex Portal accession: CPX-1688
Also called: PHO80-PHO85 complex

Cyclin-dependent protein kinase that negatively regulates the phosphate starvation response by controlling both the localization and activity of the transcription factor PHO4 (P07270). PHO4, in turn, activates transcription of phosphate acquisition genes.

Gene Ontology: cyclin-dependent protein kinase holoenzyme complex (GO:0000307); cyclin-dependent protein serine/threonine kinase activity (GO:0004693); negative regulation of phosphate metabolic process (GO:0045936)